A mathematical model

488. drive_channel_IO2smM: Ca_shell_Extracellular [Extracellular] <=> Ca_shell_IO2sm [IO2sm]
   modifiers: mCaT_IO2smM [IO2smM], hCaT_IO2smM [IO2smM], mCaP2_IO2smM [IO2smM], mCaE_IO2smM [IO2smM], hCaE_IO2smM [IO2smM]
   rate = ((drive_channel > 0.0) * IO2sm * drive_channel / IO2smM)
   with drive_channel = (icaadjust * Ica_IO2smM / (2.0 * _F_nmol_ * depth)) 1000 mol.m-3.s-1, Ica_IO2smM = ((gCaP2 * (VCaP2 - Voltage_IO2smM)) + (gCaT * (VCaT - Voltage_IO2smM)) + (gCaE * (VCaE - Voltage_IO2smM))), icaadjust = 1.09424, gCaT = (gCaTmaxIO2sm * mCaT_IO2smM * hCaT_IO2smM) nS.um-2, gCaP2 = (gCaP2maxIO2sm * mCaP2_IO2smM) nS.um-2, gCaE = (gCaEmaxIO2sm * mCaE_IO2smM * hCaE_IO2smM) nS.um-2
   in IO2smM
489. K23_IO3smM: K_Extracellular [Extracellular] <=> K_IO3sm [IO3sm]
   modifiers: mK23_IO3smM [IO3smM], zK23_IO3smM [IO3smM]
   rate = 0.0
   with carrierValence = 1 1, gK23 = (gK23maxIO3sm * mK23_IO3smM * (zK23_IO3smM ^ 2.0)) nS.um-2, gK23maxIO3sm = 0.00251437 1.0E-33 A2.m2.s3.item-3.kg-1
   in IO3smM
490. KA_IO2smM: K_Extracellular [Extracellular] <=> K_IO2sm [IO2sm]
   modifiers: mKA_IO2smM [IO2smM], hKA_IO2smM [IO2smM]
   rate = 0.0
   with carrierValence = 1 1, gKA = (gKAmaxIO2sm * (mKA_IO2smM ^ 4.0) * hKA_IO2smM) nS.um-2, VKA = -85 mV, gKAmaxIO2sm = 0.731103 1.0E-57 A2.m6.s3.item-5.kg-1
   in IO2smM
491. KC3_IO3spM: K_Extracellular [Extracellular] <=> K_IO3sp [IO3sp]
   modifiers: mKC3_IO3spM [IO3spM], zKC3_IO3spM [IO3spM]
   rate = 0.0
   with carrierValence = 1 1, gKC3 = (gKC3maxIO3sp * mKC3_IO3spM * (zKC3_IO3spM ^ 2.0)) nS.um-2, gKC3maxIO3sp = 1.26599 1.0E-33 A2.m2.s3.item-3.kg-1
   in IO3spM
492. K23_maindend: K_Extracellular [Extracellular] <=> K_main_dendrite [main dendrite]
   modifiers: mK23_MM [MM], zK23_MM [MM]
   rate = 0.0
   with carrierValence = 1 1, gK23 = (gK23max * mK23_MM * (zK23_MM ^ 2.0)) nS.um-2
   in MM
493. drive_pump_smDlongM: Ca_shell_Extracellular [Extracellular] <=> Ca_shell_smooth_distal_dendrite_long [smooth distal dendrite long]
   rate = (smooth_distal_dendrite_long * pumpon * drive_pump / smDlongM)
   with drive_pump = - (Ca_shell_smooth_distal_dendrite_long * kt / (Ca_shell_smooth_distal_dendrite_long + kd)) uM.s-1, pumpon = 1 1
   in smDlongM
494. CaP2_smoothdistdenshort: Ca_Extracellular [Extracellular] <=> Ca_smooth_distal_dendrite_short [smooth distal dendrite short]
   modifier: mCaP2_smDshortM [smDshortM]
   rate = 0.0
   with carrierValence = 2 1, gCaP2 = (gCaP2max * mCaP2_smDshortM) nS.um-2
   in smDshortM
495. ER_leak_fluxD: Ca_adjacent_dendrite [adjacent dendrite] <=> Ca_ER_adjacent_dendrite [ER_adjacent dendrite]
   modifier: ERDensity_D_ER_AM [ER_AM]
   rate = - (biochemOn * ERDensity_D_ER_AM * vL * (1.0 - (Ca_adjacent_dendrite / Ca_ER_adjacent_dendrite)))
   with vL = 0.12396 uM.um3.molecules-1.s-1
   in ER_AM
496. KC3_spine: K_Extracellular [Extracellular] <=> K_spine [spine]
   modifiers: mKC3_SM [SM], zKC3_SM [SM]
   rate = 0.0
   with carrierValence = 1 1, gKC3 = (gKC3max * mKC3_SM * (zKC3_SM ^ 2.0)) nS.um-2
   in SM
497. CaP2_IO6spM: Ca_Extracellular [Extracellular] <=> Ca_IO6sp [IO6sp]
   modifier: mCaP2_IO6spM [IO6spM]
   rate = 0.0
   with carrierValence = 2 1, gCaP2 = (gCaP2maxIO6sp * mCaP2_IO6spM) nS.um-2
   in IO6spM
498. KC3_IO3smM: K_Extracellular [Extracellular] <=> K_IO3sm [IO3sm]
   modifiers: mKC3_IO3smM [IO3smM], zKC3_IO3smM [IO3smM]
   rate = 0.0
   with carrierValence = 1 1, gKC3 = (gKC3maxIO3sm * mKC3_IO3smM * (zKC3_IO3smM ^ 2.0)) nS.um-2, gKC3maxIO3sm = 0.386825 1.0E-33 A2.m2.s3.item-3.kg-1
   in IO3smM
499. KC3_IO4smM: K_Extracellular [Extracellular] <=> K_IO4sm [IO4sm]
   modifiers: mKC3_IO4smM [IO4smM], zKC3_IO4smM [IO4smM]
   rate = 0.0
   with carrierValence = 1 1, gKC3 = (gKC3maxIO4sm * mKC3_IO4smM * (zKC3_IO4smM ^ 2.0)) nS.um-2, gKC3maxIO4sm = 0.506424 1.0E-33 A2.m2.s3.item-3.kg-1
   in IO4smM
500. Khh_IO3spM: K_Extracellular [Extracellular] <=> K_IO3sp [IO3sp]
   modifier: mKhh_IO3spM [IO3spM]
   rate = 0.0
   with carrierValence = 1 1, gKhh = (gKhhmaxIO3sp * (mKhh_IO3spM ^ 4.0)) nS.um-2, gKhhmaxIO3sp = 0.0126599 1.0E-45 A2.m4.s3.item-4.kg-1
   in IO3spM
501. Leak_IO3spM: ion_Extracellular [Extracellular] <=> ion_IO3sp [IO3sp]
   rate = 0.0
   with carrierValence = 0 1, gLIO3sp = 0.00443097 nS.um-2
   in IO3spM
502. CaT_IO2spM: Ca_Extracellular [Extracellular] <=> Ca_IO2sp [IO2sp]
   modifiers: mCaT_IO2spM [IO2spM], hCaT_IO2spM [IO2spM]
   rate = 0.0
   with carrierValence = 2 1, gCaT = (gCaTmaxIO2sp * mCaT_IO2spM * hCaT_IO2spM) 1
   in IO2spM
503. KM_IO5spM: K_Extracellular [Extracellular] <=> K_IO5sp [IO5sp]
   modifier: mKM_IO5spM [IO5spM]
   rate = 0.0
   with carrierValence = 1 1, gKM = (gKMmaxIO5sp * mKM_IO5spM) nS.um-2, gKMmaxIO5sp = 0.000122592 1.0E-9 A2.s3.item-1.kg-1.m-2
   in IO5spM
504. KD_IO4spM: K_Extracellular [Extracellular] <=> K_IO4sp [IO4sp]
   modifiers: mKD_IO4spM [IO4spM], hKD_IO4spM [IO4spM]
   rate = 0.0
   with carrierValence = 1 1, gKD = (gKDmaxIO4sp * mKD_IO4spM * hKD_IO4spM) nS.um-2, gKDmaxIO4sp = 2.53979 1.0E-21 A2.s3.item-2.kg-1
   in IO4spM
505. KM_IO3spM: K_Extracellular [Extracellular] <=> K_IO3sp [IO3sp]
   modifier: mKM_IO3spM [IO3spM]
   rate = 0.0
   with carrierValence = 1 1, gKM = (gKMmaxIO3sp * mKM_IO3spM) nS.um-2, gKMmaxIO3sp = 0.000210999 1.0E-9 A2.s3.item-1.kg-1.m-2
   in IO3spM
506. K23_IO3spM: K_Extracellular [Extracellular] <=> K_IO3sp [IO3sp]
   modifiers: mK23_IO3spM [IO3spM], zK23_IO3spM [IO3spM]
   rate = 0.0
   with carrierValence = 1 1, gK23 = (gK23maxIO3sp * mK23_IO3spM * (zK23_IO3spM ^ 2.0)) nS.um-2, gK23maxIO3sp = 0.00822895 1.0E-33 A2.m2.s3.item-3.kg-1
   in IO3spM
507. KC3_IO4spM: K_Extracellular [Extracellular] <=> K_IO4sp [IO4sp]
   modifiers: mKC3_IO4spM [IO4spM], zKC3_IO4spM [IO4spM]
   rate = 0.0
   with carrierValence = 1 1, gKC3 = (gKC3maxIO4sp * mKC3_IO4spM * (zKC3_IO4spM ^ 2.0)) nS.um-2, gKC3maxIO4sp = 1.69319 1.0E-33 A2.m2.s3.item-3.kg-1
   in IO4spM
508. Khh_soma: K_Extracellular [Extracellular] <=> K_soma [soma]
   modifier: mKhh_PM [PM]
   rate = 0.0
   with carrierValence = 1 1, gKhh = (gKhhmaxsoma * (mKhh_PM ^ 4.0)) nS.um-2, gKhhmaxsoma = 0.36 1.0E-45 A2.m4.s3.item-4.kg-1
   in PM
509. drive_channel_IO2spM: Ca_shell_Extracellular [Extracellular] <=> Ca_shell_IO2sp [IO2sp]
   modifiers: mCaT_IO2spM [IO2spM], hCaT_IO2spM [IO2spM], mCaP2_IO2spM [IO2spM], mCaE_IO2spM [IO2spM], hCaE_IO2spM [IO2spM]
   rate = ((drive_channel > 0.0) * IO2sp * drive_channel / IO2spM)
   with drive_channel = (icaadjust * Ica_IO2spM / (2.0 * _F_nmol_ * depth)) uM.s-1, Ica_IO2spM = ((gCaP2 * (VCaP2 - Voltage_IO2spM)) + (gCaT * (VCaT - Voltage_IO2spM)) + (gCaE * (VCaE - Voltage_IO2spM))) pA.um-2, icaadjust = 0.230433 1, gCaT = (gCaTmaxIO2sp * mCaT_IO2spM * hCaT_IO2spM) nS.um-2, gCaP2 = (gCaP2maxIO2sp * mCaP2_IO2spM) nS.um-2, gCaE = (gCaEmaxIO2sp * mCaE_IO2spM * hCaE_IO2spM) nS.um-2
   in IO2spM
510. K23_IO1spM: K_Extracellular [Extracellular] <=> K_IO1sp [IO1sp]
   modifiers: mK23_IO1spM [IO1spM], zK23_IO1spM [IO1spM]
   rate = 0.0
   with carrierValence = 1 1, gK23 = (gK23maxIO1sp * mK23_IO1spM * (zK23_IO1spM ^ 2.0)) nS.um-2, gK23maxIO1sp = 0.020603 1.0E-33 A2.m2.s3.item-3.kg-1
   in IO1spM
511. CaP2_IO4smM: Ca_Extracellular [Extracellular] <=> Ca_IO4sm [IO4sm]
   modifier: mCaP2_IO4smM [IO4smM]
   rate = 0.0
   with carrierValence = 2 1, gCaP2 = (gCaP2maxIO4sm * mCaP2_IO4smM) nS.um-2
   in IO4smM
512. KA_maindend: K_Extracellular [Extracellular] <=> K_main_dendrite [main dendrite]
   modifiers: mKA_MM [MM], hKA_MM [MM]
   rate = 0.0
   with carrierValence = 1 1, gKA = (gKAmax * (mKA_MM ^ 4.0) * hKA_MM) nS.um-2
   in MM
513. Khh_adjden: K_Extracellular [Extracellular] <=> K_adjacent_dendrite [adjacent dendrite]
   modifier: mKhh_AM [AM]
   rate = 0.0
   with carrierValence = 1 1, gKhh = (gKhhmax * (mKhh_AM ^ 4.0)) nS.um-2
   in AM
514. I_from_BranchMainDend_to_main_dendrite: ion_Extracellular [Extracellular] <=> ion_main_dendrite [main dendrite]
   rate = 0.0
   with carrierValence = 0 1
   in MM
515. I_from_BranchMainDend_to_IO1sm: ion_Extracellular [Extracellular] <=> ion_IO1sm [IO1sm]
   rate = 0.0
   with carrierValence = 0 1
   in IO1smM
516. I_from_BranchMainDend_to_smooth_distal_dendrite_short: ion_Extracellular [Extracellular] <=> ion_smooth_distal_dendrite_short [smooth distal dendrite short]
   rate = 0.0
   with carrierValence = 0 1
   in smDshortM
517. KA_spine: K_Extracellular [Extracellular] <=> K_spine [spine]
   modifiers: mKA_SM [SM], hKA_SM [SM]
   rate = 0.0
   with carrierValence = 1 1, gKA = (gKAmax * (mKA_SM ^ 4.0) * hKA_SM) nS.um-2
   in SM
518. Leak_soma: ion_Extracellular [Extracellular] <=> ion_soma [soma]
   rate = 0.0
   with carrierValence = 0 1, gLsoma = 0.0006 nS.um-2
   in PM
519. KA_IO1smM: K_Extracellular [Extracellular] <=> K_IO1sm [IO1sm]
   modifiers: mKA_IO1smM [IO1smM], hKA_IO1smM [IO1smM]
   rate = 0.0
   with carrierValence = 1 1, gKA = (gKAmaxIO1sm * (mKA_IO1smM ^ 4.0) * hKA_IO1smM) nS.um-2, gKAmaxIO1sm = 0.841978 1.0E-57 A2.m6.s3.item-5.kg-1
   in IO1smM
520. KM_IO6spM: K_Extracellular [Extracellular] <=> K_IO6sp [IO6sp]
   modifier: mKM_IO6spM [IO6spM]
   rate = 0.0
   with carrierValence = 1 1, gKM = (gKMmaxIO6sp * mKM_IO6spM) nS.um-2, gKMmaxIO6sp = 0.00012894 1.0E-9 A2.s3.item-1.kg-1.m-2
   in IO6spM
521. I_from_SmoothDistDendLong_to_IO4sm: ion_Extracellular [Extracellular] <=> ion_IO4sm [IO4sm]
   rate = 0.0
   with carrierValence = 0 1
   in IO4smM
522. CaT_IO4smM: Ca_Extracellular [Extracellular] <=> Ca_IO4sm [IO4sm]
   modifiers: mCaT_IO4smM [IO4smM], hCaT_IO4smM [IO4smM]
   rate = 0.0
   with carrierValence = 2 1, gCaT = (gCaTmaxIO4sm * mCaT_IO4smM * hCaT_IO4smM) 1
   in IO4smM
523. CaT_IO3smM: Ca_Extracellular [Extracellular] <=> Ca_IO3sm [IO3sm]
   modifiers: mCaT_IO3smM [IO3smM], hCaT_IO3smM [IO3smM]
   rate = 0.0
   with carrierValence = 2 1, gCaT = (gCaTmaxIO3sm * mCaT_IO3smM * hCaT_IO3smM) 1
   in IO3smM
524. I_from_SmoothDistDendLong_to_spiny_distal_dendrite: ion_Extracellular [Extracellular] <=> ion_spiny_distal_dendrite [spiny distal dendrite]
   rate = 0.0
   with carrierValence = 0 1
   in spDM
525. I_from_IO5spM_and_adjden_to_spiny_distal_dendrite: ion_Extracellular [Extracellular] <=> ion_spiny_distal_dendrite [spiny distal dendrite]
   rate = 0.0
   with carrierValence = 0 1
   in spDM
526. I_from_SpinyDistDend_to_IO5sp: ion_Extracellular [Extracellular] <=> ion_IO5sp [IO5sp]
   rate = 0.0
   with carrierValence = 0 1
   in IO5spM
527. CaE_IO5spM: Ca_Extracellular [Extracellular] <=> Ca_IO5sp [IO5sp]
   modifiers: mCaE_IO5spM [IO5spM], hCaE_IO5spM [IO5spM]
   rate = 0.0
   with carrierValence = 2 1, gCaE = (gCaEmaxIO5sp * mCaE_IO5spM * hCaE_IO5spM) nS.um-2
   in IO5spM
528. K23_IO2spM: K_Extracellular [Extracellular] <=> K_IO2sp [IO2sp]
   modifiers: mK23_IO2spM [IO2spM], zK23_IO2spM [IO2spM]
   rate = 0.0
   with carrierValence = 1 1, gK23 = (gK23maxIO2sp * mK23_IO2spM * (zK23_IO2spM ^ 2.0)) nS.um-2, gK23maxIO2sp = 0.0169247 1.0E-33 A2.m2.s3.item-3.kg-1
   in IO2spM
529. I_from_IO2sp_to_IO2sm: ion_Extracellular [Extracellular] <=> ion_IO2sm [IO2sm]
   rate = 0.0
   with carrierValence = 0 1
   in IO2smM
530. KD_IO1smM: K_Extracellular [Extracellular] <=> K_IO1sm [IO1sm]
   modifiers: mKD_IO1smM [IO1smM], hKD_IO1smM [IO1smM]
   rate = 0.0
   with carrierValence = 1 1, gKD = (gKDmaxIO1sm * mKD_IO1smM * hKD_IO1smM) nS.um-2, gKDmaxIO1sm = 0.947226 1.0E-21 A2.s3.item-2.kg-1
   in IO1smM
531. drive_channel_smDlongM: Ca_shell_Extracellular [Extracellular] <=> Ca_shell_smooth_distal_dendrite_long [smooth distal dendrite long]
   modifiers: mCaT_smDlongM [smDlongM], hCaT_smDlongM [smDlongM], mCaP2_smDlongM [smDlongM], mCaE_smDlongM [smDlongM], hCaE_smDlongM [smDlongM]
   rate = ((drive_channel > 0.0) * smooth_distal_dendrite_long * drive_channel / smDlongM)
   with drive_channel = (Ica_smDlongM / (2.0 * _F_nmol_ * depth)) 1000 mol.m-3.s-1, Ica_smDlongM = ((gCaP2 * (VCaP2 - Voltage_smDlongM)) + (gCaT * (VCaT - Voltage_smDlongM)) + (gCaE * (VCaE - Voltage_smDlongM))), gCaT = (gCaTmax * mCaT_smDlongM * hCaT_smDlongM) nS.um-2, gCaP2 = (gCaP2max * mCaP2_smDlongM) nS.um-2, gCaE = (gCaEmax * mCaE_smDlongM * hCaE_smDlongM) nS.um-2
   in smDlongM
532. CaT_IO4spM: Ca_Extracellular [Extracellular] <=> Ca_IO4sp [IO4sp]
   modifiers: mCaT_IO4spM [IO4spM], hCaT_IO4spM [IO4spM]
   rate = 0.0
   with carrierValence = 2 1, gCaT = (gCaTmaxIO4sp * mCaT_IO4spM * hCaT_IO4spM) 1
   in IO4spM
533. KC3_IO2spM: K_Extracellular [Extracellular] <=> K_IO2sp [IO2sp]
   modifiers: mKC3_IO2spM [IO2spM], zKC3_IO2spM [IO2spM]
   rate = 0.0
   with carrierValence = 1 1, gKC3 = (gKC3maxIO2sp * mKC3_IO2spM * (zKC3_IO2spM ^ 2.0)) nS.um-2, gKC3maxIO2sp = 2.6038 1.0E-33 A2.m2.s3.item-3.kg-1
   in IO2spM
534. KM_adjden: K_Extracellular [Extracellular] <=> K_adjacent_dendrite [adjacent dendrite]
   modifier: mKM_AM [AM]
   rate = 0.0
   with carrierValence = 1 1, gKM = (gKMmax * mKM_AM) nS.um-2
   in AM
535. KC3_smoothdistdenlong: K_Extracellular [Extracellular] <=> K_smooth_distal_dendrite_long [smooth distal dendrite long]
   modifiers: mKC3_smDlongM [smDlongM], zKC3_smDlongM [smDlongM]
   rate = 0.0
   with carrierValence = 1 1, gKC3 = (gKC3max * mKC3_smDlongM * (zKC3_smDlongM ^ 2.0)) nS.um-2
   in smDlongM
536. KD_IO1spM: K_Extracellular [Extracellular] <=> K_IO1sp [IO1sp]
   modifiers: mKD_IO1spM [IO1spM], hKD_IO1spM [IO1spM]
   rate = 0.0
   with carrierValence = 1 1, gKD = (gKDmaxIO1sp * mKD_IO1spM * hKD_IO1spM) nS.um-2, gKDmaxIO1sp = 4.75454 1.0E-21 A2.s3.item-2.kg-1
   in IO1spM
537. CaP2_IO5spM: Ca_Extracellular [Extracellular] <=> Ca_IO5sp [IO5sp]
   modifier: mCaP2_IO5spM [IO5spM]
   rate = 0.0
   with carrierValence = 2 1, gCaP2 = (gCaP2maxIO5sp * mCaP2_IO5spM) nS.um-2
   in IO5spM
538. ER_leak_flux: Ca_spine [spine] <=> Ca_ER_spine [ER_spine]
   modifier: ERDensity [ER_SM]
   rate = - (spineBiochemon * ERDensity_ER_SM * vL * (1.0 - (Ca_spine / Ca_ER_spine)))
   with vL = 0.12396 uM.um3.molecules-1.s-1
   in ER_SM
539. CaP2_IO1spM: Ca_Extracellular [Extracellular] <=> Ca_IO1sp [IO1sp]
   modifier: mCaP2_IO1spM [IO1spM]
   rate = 0.0
   with carrierValence = 2 1, gCaP2 = (gCaP2maxIO1sp * mCaP2_IO1spM) nS.um-2
   in IO1spM

Parameters
Vrest = -67.7 mV; celcius = 37 1; v = Voltage_PM mV; v_MM = Voltage_MM mV; v_AM = Voltage_AM mV; v_SM = Voltage_SM mV; Ca_inf = 0.04 uM; taur = 0.002 s; kt = 40 uM.s-1; kd = 0.04 uM; FARADAY = 96489 C; depth = 0.1 um
ica_smDM = 0 10 A.m-2; gCaTmax = 0.015; VCaT = 135 mV; gCaEmax = 0.08 1.0E-21 A2.s3.item-2.kg-1; VCaE = 135 mV; VCaP2 = 135 mV; biochemOn = 1 1; VL = -80 mV; Vkhh = -85 mV; VKM = -85 mV; VKD = -85 mV; VKC3 = -85 mV
VKA = -85 mV; VK23 = -85 mV; tau_zKC3 = 10 molecules.um-2.s-1; tau_zK23 = 10 molecules.um-2.s-1; stim = 1 1.0E12 item.m-2.s-2; r_d = 1; q10 = (3.0 ^ (0.1 * ( - 37.0 + celcius))); lc = 5.6265; l_star = 27.9812; K = 10000 1.0E-4; Ica_unit = 0.1 10; gL = 0.0021 nS.um-2
gKC3max = 0.6 1.0E-33 A2.m2.s3.item-3.kg-1; gKDmax = 0.9 1.0E-21 A2.s3.item-2.kg-1; gKMmax = 0.0001 1.0E-9 A2.s3.item-1.kg-1.m-2; gKhhmax = 0.006 1.0E-45 A2.m4.s3.item-4.kg-1; gKAmax = 0.8 1.0E-57 A2.m6.s3.item-5.kg-1; gK23max = 0.0039 1.0E-33 A2.m2.s3.item-3.kg-1; gCaP2max = 0.04 1.0E-9 A2.s3.item-1.kg-1.m-2; drivepump_unit = 1000 0.001; drive_unit = 1e+06 1.0E-6; Ca_basal = 0.04 uM; bufferon = 1 1; v_UC1M = 0 1
gCaP2maxrc = 0.482181; gCaTmaxrc = 0.180818; gCaEmaxrc = 0.964362; gCaP2maxsoma = 0.005 1.0E-9 A2.s3.item-1.kg-1.m-2; D_on = 1 uM-1.s-1; E = -10 mV; gmax = 1.3 nS; Jch = 1.51685 um.s-1; t1 = 0.1 s; t2 = 0.105 s; JchD = 0.702247 um.s-1; dI = 20 uM
Kact = 0.3 uM; h_ER_AM = 0; biochemSpineOn = 1 1; spineElectrophysiolon = 1 1; spineBiochemon = 1 1; pi = 3.142; rdendrite = 1 um; rho = 250; A_dendritecrosssection = (pi * (rdendrite ^ 2.0)) um2; lmaindendrite = 18; rsoma = 11; l_mainden_soma = (0.5 * (lmaindendrite + (2.0 * rsoma)))
lsmoothdistaldendriteshort = 44; l_mainden_smoothdistdenshort = (0.5 * (lmaindendrite + lsmoothdistaldendriteshort)); A_smoothdistaldendriteshort = (pi * rsmoothdistaldendriteshort * rsmoothdistaldendriteshort); lsmoothdistaldendritelong = 74; l_distdenshort_distdenlong = (0.5 * (lsmoothdistaldendriteshort + lsmoothdistaldendritelong)); A_smoothdistaldendritelong = (pi * rsmoothdistaldendritelong * rsmoothdistaldendritelong); A_maindendrite = (pi * rmaindendrite * rmaindendrite) um2; lspinydistaldendrite = 9.02; l_spinydistden_distdenlong = (0.5 * (lsmoothdistaldendritelong + lspinydistaldendrite)); ladjacentdendrite = 27.98; l_spinydistden_adjden = (0.5 * (lspinydistaldendrite + ladjacentdendrite)); A_spinydistaldendrite = (pi * rspinydistaldendrite * rspinydistaldendrite)
A_adjacentdendrite = (pi * radjacentdendrite * radjacentdendrite); rspine = 0.285; l_spine_adjden = (0.5 * ((2.0 * rspine) + ladjacentdendrite)); lio1sp = 95 um; lio1sm = 140.5; lio2sm = 82.5 um; lio2sp = 159 um; lio3sm = 33 um; lio3sp = 69 um; lio4sm = 134 um; lio4sp = 204 um; lio5sp = 21 um
lio6sp = 36 um; l_mainden_IO1sm = (0.5 * (lmaindendrite + lio1sm)); rmaindendrite = 2; R_maindendrite = (rho * lmaindendrite / A_maindendrite) 1000000000 kg.m2.A-2.s-3; rio1sm = 3.87; rio1sp = 2.815 um; rio2sm = 2.425 um; rio2sp = 2.67 um; rio3sm = 1.315 um; rio3sp = 1.835 um; rio4sm = 2.375 um; rio4sp = 2.63582 um
rio5sp = 0.959439 um; rio6sp = 0.93 um; A_io1sp = (pi * rio1sp * rio1sp) um2; A_io2sm = (pi * rio2sm * rio2sm) um2; A_io2sp = (pi * rio2sp * rio2sp) um2; A_io3sm = (pi * rio3sm * rio3sm) um2; A_io4sm = (pi * rio4sm * rio4sm) um2; A_io3sp = (pi * rio3sp * rio3sp) um2; A_io4sp = (pi * rio4sp * rio4sp) um2; A_io5sp = (pi * rio5sp * rio5sp) um2; A_io6sp = (pi * rio6sp * rio6sp) um2; A_io1sm = (pi * rio1sm * rio1sm)
R_IO1sm = (rho * lio1sm / A_io1sm) 1000000000 kg.m2.A-2.s-3; R_from_Main_Dendrite_to_IO1sm = (0.5 * (R_maindendrite + R_IO1sm)) 1000000000 kg.m2.A-2.s-3; R_IO1sp = (rho * lio1sp / A_io1sp) 1000000000 kg.m2.A-2.s-3; R_IO2sm = (rho * lio2sm / A_io2sm) 1000000000 kg.m2.A-2.s-3; R_from_IO2sm_to_IO1sm = (0.5 * (R_IO2sm + R_IO1sm)); R_IO2sp = (rho * lio2sp / A_io2sp) 1000000000 kg.m2.A-2.s-3; R_IO3sm = (rho * lio3sm / A_io3sm) 1000000000 kg.m2.A-2.s-3; R_smoothdistaldendriteshort = (rho * lsmoothdistaldendriteshort / A_smoothdistaldendriteshort) 1000000000 kg.m2.A-2.s-3; R_from_IO3sm_to_smoothdistdenshort = (0.5 * (R_IO3sm + R_smoothdistaldendriteshort)) 1000000000 kg.m2.A-2.s-3; R_from_IO2sm_to_IO2sp = (0.5 * (R_IO2sm + R_IO2sp)) 1000000000 kg.m2.A-2.s-3; R_IO3sp = (rho * lio3sp / A_io3sp) 1000000000 kg.m2.A-2.s-3; R_from_IO3sm_to_IO3sp = (0.5 * (R_IO3sm + R_IO3sp)) 1000000000 kg.m2.A-2.s-3
R_smoothdistaldendritelong = (rho * lsmoothdistaldendritelong / A_smoothdistaldendritelong) 1000000000 kg.m2.A-2.s-3; R_IO4sm = (rho * lio4sm / A_io4sm) 1000000000 kg.m2.A-2.s-3; R_IO4sp = (rho * lio4sp / A_io4sp) 1000000000 kg.m2.A-2.s-3; R_from_IO4sm_to_IO4sp = (0.5 * (R_IO4sm + R_IO4sp)) 1000000000 kg.m2.A-2.s-3; R_IO5sp = (rho * lio5sp / A_io5sp) 1000000000 kg.m2.A-2.s-3; R_spinydistaldendrite = (rho * lspinydistaldendrite / A_spinydistaldendrite) 1000000000 kg.m2.A-2.s-3; R_from_Spiny_Distal_Dendrite_to_IO5sp = (0.5 * (R_spinydistaldendrite + R_IO5sp)) 1000000000 kg.m2.A-2.s-3; R_IO6sp = (rho * lio6sp / A_io6sp) 1000000000 kg.m2.A-2.s-3; R_adjacentdendrite = (rho * ladjacentdendrite / A_adjacentdendrite) 1000000000 kg.m2.A-2.s-3; R_from_Adjacent_Dendrite_to_IO6sp = (0.5 * (R_adjacentdendrite + R_IO6sp)) 1000000000 kg.m2.A-2.s-3; R_from_IO4sm_to_smoothdistdenlong = (0.5 * (R_IO4sm + R_smoothdistaldendritelong)) 1000000000 kg.m2.A-2.s-3; gCaP2maxIO1sp = 0.211313
gCaTmaxIO1sp = 0.0792423; gCaEmaxIO1sp = 0.422626; gCaP2maxIO1sm = 0.0420989; gCaTmaxIO1sm = 0.0157871; gCaEmaxIO1sm = 0.0841978; gCaP2maxIO2sm = 0.0365552; gCaEmaxIO2sm = 0.0731103; gCaTmaxIO2sm = 0.0137082; gCaP2maxIO2sp = 0.173587; gCaTmaxIO2sp = 0.065095; gCaEmaxIO2sp = 0.347173; gCaP2maxIO3sm = 0.0257884
gCaTmaxIO3sm = 0.00967064; gCaEmaxIO3sm = 0.0515767; gCaP2maxIO3sp = 0.0843995; gCaTmaxIO3sp = 0.0316498; gCaEmaxIO3sp = 0.168799; gCaP2maxIO4sm = 0.0337616; gCaTmaxIO4sm = 0.0126606; gCaEmaxIO4sm = 0.0675232; gCaP2maxIO4sp = 0.112879; gCaTmaxIO4sp = 0.0423298; gCaEmaxIO4sp = 0.225759; gCaP2maxIO5sp = 0.0490366
gCaTmaxIO5sp = 0.0183887; gCaEmaxIO5sp = 0.0980732; gCaP2maxIO6sp = 0.0515759; gCaTmaxIO6sp = 0.019341; gCaEmaxIO6sp = 0.103152; A_soma = (pi * rsoma * rsoma); R_soma = (2.0 * rho * rsoma / A_soma) 1000000000 kg.m2.A-2.s-3; R_from_Main_Dendrite_to_soma = (0.5 * (R_maindendrite + R_soma)) 1000000000 kg.m2.A-2.s-3; R_from_Main_Dendrite_to_smoothdistdenshort = (0.5 * (R_maindendrite + R_smoothdistaldendriteshort)); R_from_Smooth_Distal_Dendrite_Short_to_smoothdistdenlong = (0.5 * (R_smoothdistaldendritelong + R_smoothdistaldendriteshort)); R_from_Spiny_Distal_Dendrite_to_smoothdistdenlong = (0.5 * (R_spinydistaldendrite + R_smoothdistaldendritelong)); R_from_Spiny_Distal_Dendrite_to_adjden = (0.5 * (R_spinydistaldendrite + R_adjacentdendrite))
R_from_Spine_to_adjden = (0.5 * (R_adjacentdendrite + R_spine)) 0.1 kg.m2.A-2.s-3; A_spine = (pi * (rspine ^ 2.0)) um2; R_spine = (2.0 * rho * rspine / A_spine); pAscale = 100000 1; hyp_dep = 1; onsetIClamp = 90.02 s; durationIClamp = 0.4 s; intercompson = 1; R_from_IO1sp_to_IO1sm = (0.5 * (R_IO1sp + R_IO1sm)); radjacentdendrite = 0.7 um; rsmoothdistaldendritelong = 2.65 um; rsmoothdistaldendriteshort = 2.5 um
rspinydistaldendrite = 1 um; scaleGate = 1000 1; MM_IO2sm = 0; R_from_MM_to_IO2sp = (0.5 * (R_maindendrite + R_IO2sm)); R_from_MM_to_IO2sm = (0.5 * (R_maindendrite + R_IO2sm)); gscale = 1 1.0E-57 A2.m6.s3.item-5.kg-1; cad_IO2sm = 1; gL_io2sm = 0 1.0E-57 A2.m6.s3.item-5.kg-1; gcap2max_io2sm = 0.0365552 1.0E48 item4.m-8; gcatmax_io2sm = 0.0137082; gcaemax_io2sm = 0.0731103; Cscale = 1
Jmax2 = 21000 1.0E-57 m6.mol.item-4.s-1; CFdrivechannelon = 1 1000 m3.s.mol-1; rneck = 0.1; lneck = 0.66; alpha_mCaE = 0.00130052; alpha_hCaE = 0.00247185; beta_mCaE = 0.179995; beta_hCaE = 0.013383; alpha_mCaP2 = 0.0197174; beta_mCaP2 = 21.1854; alpha_mCaT = 0.00130052; beta_mCaT = 0.179828
alpha_hCaT = 0.00242492; beta_hCaT = 0.0274176; CaShellinit = 4.0601 uM; alpha_zK23 = (20.0 / CaShellinit); zinf_K23 = (1.0 / (1.0 + alpha_zK23)); beta_mK23 = 40.0341; minf_K23 = (25.0 / (25.0 + beta_mK23)); alpha_zKC3 = (400.0 / CaShellinit); beta_mKC3 = 109.077; zinf_KC3 = (1.0 / (1.0 + alpha_zKC3)); minf_KC3 = (7.5 / (7.5 + beta_mKC3)); alpha_mKA = 0.0452137
beta_mKA = 0.489961; alpha_hKA = 0.0157933; beta_hKA = 0.00539762; minf_Kh = 0.188905; minf_KM = 0.0362637; alpha_mKhh = 0.0492945; beta_mKhh = 0.129452; alpha_mKD = 0.143565; beta_mKD = 3.64596; alpha_hKD = 9.89835e-05; beta_hKD = 0.0047844; alpha_mNaP = 0.933457
beta_mNaP = 19.3236; alpha_hNaF = 0.0512857; beta_hNaF = 0.146837; alpha_mNaF = 0.065569; beta_mNaF = 8.05192; minf_CaE = (alpha_mCaE / (alpha_mCaE + beta_mCaE)); minf_mCaP2 = (alpha_mCaP2 / (alpha_mCaP2 + beta_mCaP2)); minf_mCaT = (alpha_mCaT / (alpha_mCaT + beta_mCaT)); minf_mKA = (alpha_mKA / (alpha_mKA + beta_mKA)); minf_KD = (alpha_mKD / (alpha_mKD + beta_mKD)); minf_Khh = (alpha_mKhh / (alpha_mKhh + beta_mKhh)); minf_NaF = (alpha_mNaF / (alpha_mNaF + beta_mNaF))
minf_NaP = (alpha_mNaP / (alpha_mNaP + beta_mNaP)); hinf_CaE = (alpha_hCaE / (alpha_hCaE + beta_hCaE)); hinf_CaT = (alpha_hCaT / (alpha_hCaT + beta_hCaT)); hinf_KA = (alpha_hKA / (alpha_hKA + beta_hKA)); hinf_KD = (alpha_hKD / (alpha_hKD + beta_hKD)); hinf_NaF = (alpha_hNaF / (alpha_hNaF + beta_hNaF)); scaletau = 1000; PM_MM = 0 1; AM_SM = 0 1.0E-10; gK23maxIO2sm = 0.00356413 1.0E-33 A2.m2.s3.item-3.kg-1; VoltageBranch_main_dendrite = (((MM.Voltage_MM * R_IO1sm * R_smoothdistaldendriteshort) + (IO1smM.Voltage_IO1smM * R_maindendrite * R_smoothdistaldendriteshort) + (smDshortM.Voltage_smDshortM * R_maindendrite * R_IO1sm)) / ((R_maindendrite * R_IO1sm) + (R_maindendrite * R_smoothdistaldendriteshort) + (R_IO1sm * R_smoothdistaldendriteshort))) mV; VoltageBranch_IO1sm = (((IO1smM.Voltage_IO1smM * R_IO1sp * R_IO2sm) + (IO1spM.Voltage_IO1spM * R_IO1sm * R_IO2sm) + (IO2smM.Voltage_IO2smM * R_IO1sm * R_IO1sp)) / ((R_IO1sm * R_IO1sp) + (R_IO1sm * R_IO2sm) + (R_IO1sp * R_IO2sm))) mV
VoltageBranch_smooth_distal_dendrite_short = (((smDshortM.Voltage_smDshortM * R_IO3sm * R_smoothdistaldendritelong) + (IO3smM.Voltage_IO3smM * R_smoothdistaldendriteshort * R_smoothdistaldendritelong) + (smDlongM.Voltage_smDlongM * R_smoothdistaldendriteshort * R_IO3sm)) / ((R_smoothdistaldendriteshort * R_IO3sm) + (R_smoothdistaldendriteshort * R_smoothdistaldendritelong) + (R_IO3sm * R_smoothdistaldendritelong))) mV; VoltageBranch_smooth_distal_dendrite_long = (((smDlongM.Voltage_smDlongM * R_IO4sm * R_spinydistaldendrite) + (IO4smM.Voltage_IO4smM * R_smoothdistaldendritelong * R_spinydistaldendrite) + (spDM.Voltage_spDM * R_smoothdistaldendritelong * R_IO4sm)) / ((R_smoothdistaldendritelong * R_IO4sm) + (R_smoothdistaldendritelong * R_spinydistaldendrite) + (R_IO4sm * R_spinydistaldendrite))) mV; VoltageBranch_spiny_distal_dendrite = (((spDM.Voltage_spDM * R_IO5sp * R_adjacentdendrite) + (IO5spM.Voltage_IO5spM * R_spinydistaldendrite * R_adjacentdendrite) + (AM.Voltage_AM * R_spinydistaldendrite * R_IO5sp)) / ((R_spinydistaldendrite * R_IO5sp) + (R_spinydistaldendrite * R_adjacentdendrite) + (R_IO5sp * R_adjacentdendrite))) mV; VoltageBranch_adjacent_dendrite = (((AM.Voltage_AM * R_IO6sp * R_spine) + (IO6spM.Voltage_IO6spM * R_adjacentdendrite * R_spine) + (SM.Voltage_SM * R_adjacentdendrite * R_IO6sp)) / ((R_adjacentdendrite * R_IO6sp) + (R_adjacentdendrite * R_spine) + (R_IO6sp * R_spine))) mV

This is Brown et al 2010 Purkinje MultiCompartmental Combined Biochem and Electrophysiol (Virtual Cell model).



cloned from '...................SherryAnn_Journal' owned by user anu
cloned from 'SherryAnn_Journal' owned by user Brown
This is the PPR Model, a simplified model of the cerebellar Purkinje neuron that combines electrophysiology with detailed biochemistry. This model accompanies the 2010 manuscript entitled "Virtual NEURON: a Strategy For Merged Biochemical and Electrophysiological Modeling" by Sherry-Ann Brown, Ion Moraru, James Schaff, and Leslie M. Loew.

The PPR model developed in NEURON can be accessed in ModelDb (http://senselab.med.yale.edu/ModelDb/) by searching for the authors. 

Compartment mapping to manuscript description in Figure 1b:

i - soma
ii - maindendite
iii - smoothdistaldendriteshort
iv - smoothdistaldendritelong
v - spinydistaldendrite
vi - adjacentdendrite
vii - spine
viii - IO1smoooth
ix - IO1spiny
x - IO2smooth
xi - IO2spiny
xii - IO3smooth
xiii - IO3spiny
xiv - IO4smooth
xv - IO4spiny
xvi - IO5spiny
xvii - IO6spiny (part 8 of 8)